Regulon: PyrR regulon
Species: Macrococcus caseolyticus JCSC5402
Database: RegPrecise 3
Biological process: Pyrimidine metabolism
Effector: PyrR
Regulator family: RF00515
Regulog: PyrR - Staphylococcaceae
Regulator type: RNA regulatory element
Size: 10 genes in 2 operons
Method: comparative genomics reconstruction; positions are relative to the first gene's start codon

Regulated operons:
Operon pyrP-pyrB-pyrC-carA-carB-pyrK-pyrD-pyrF-pyrE
  Element: ATCCTTTTAAATTGG... at -107 (score 42.7)
  pyrP (MCCL_0769): Uracil permease
  pyrB (MCCL_0770): Aspartate carbamoyltransferase (EC 2.1.3.2)
  pyrC (MCCL_0771): Dihydroorotase (EC 3.5.2.3)
  carA (MCCL_0772): Carbamoyl-phosphate synthase small chain (EC 6.3.5.5)
  carB (MCCL_0773): Carbamoyl-phosphate synthase large chain (EC 6.3.5.5)
  pyrK (MCCL_0774): Dihydroorotate dehydrogenase electron transfer subunit
  pyrD (MCCL_0775): Dihydroorotate dehydrogenase (EC 1.3.3.1)
  pyrF (MCCL_0776): Orotidine 5'-phosphate decarboxylase (EC 4.1.1.23)
  pyrE (MCCL_0777): Orotate phosphoribosyltransferase (EC 2.4.2.10)
Operon pyrR
  Element: AAGCTTTTAAATAAG... at -86 (score 49.8)
  pyrR (MCCL_0768): Uracil phosphoribosyltransferase (EC 2.4.2.9) / Pyrimidine operon regulatory protein PyrR
